Organism: Saccharomyces cerevisiae S288C
Source: CYC2008 curated catalogue

Subunits:
1. TPS1
2. TPS2
3. TPS3
4. TSL1

Method: Two-hybrid
References: PMID 9194697

Complex: alpha,alpha-trehalose-phosphate synthase complex (UDP-forming)